CAZyme families acting on carrageenan
=====================================

Family to substrate map curated by dbCAN from CAZy.

GH167: k-neocarrageen exo-b-1,4-(4-sulfo)-galactobiosidase (EC 3.2.1.-)
GH127: b-carrageenan exo-a-1,3-anhydro-galactosidase (EC 3.2.1.-); acts on carrageenan (marine algae)
GH129: alpha-1,3-(3,6)-anhydro-D-galactosidase (EC 3.2.1.-); acts on carrageenan (marine algae)
GH150: Iota-carrageenase (EC 3.2.1.162)
GH16: beta-carrageenase (EC 3.2.1.-)
GH16: kappa-carrageenase (EC 3.2.1.83)
GH167: beta-carrageenase (EC 3.2.1.-)
GH82: ι-carrageenase (EC 3.2.1.157); acts on iota-carrageenans